# 2-(S)-hydroxypropyl-CoM dehydrogenase
EC 1.1.1.269
Class: Oxidoreductases > Acting on the CH-OH group of donors > With NAD+ or NADP+ as acceptor
Systematic name: 2-{[(2S)-2-hydroxypropyl]sulfanyl}ethanesulfonate:NAD+ oxidoreductase
Also called: 2-(2-(S)-hydroxypropylthio)ethanesulfonate dehydrogenase; 2-[2-(S)-hydroxypropylthio]ethanesulfonate:NAD+ oxidoreductase

Reaction
* (2S)-2-hydroxypropyl-CoM + NAD+ = 2-oxopropyl-CoM + NADH + H+

Reactions in KEGG
* (S)-2-Hydroxypropyl-CoM + NAD+ <=> 2-Oxopropyl-CoM + NADH + H+ (R05690)

Substrates
* (2S)-2-hydroxypropyl-CoM; NAD+

Products
* 2-oxopropyl-CoM; NADH; H+

Comment
* The enzyme is highly specific for (2S)-2-hydroxyalkyl thioethers of CoM, in contrast to EC 1.1.1.268, 2-(R)-hydroxypropyl-CoM dehydrogenase, which is highly specific for the (R)-enantiomer. This enzyme forms component IV of a four-component enzyme system {comprising EC 4.4.1.23 (2-hydroxypropyl-CoM lyase; component I), EC 1.8.1.5 [2-oxopropyl-CoM reductase (carboxylating); component II], EC 1.1.1.268 [2-(R)-hydroxypropyl-CoM dehydrogenase; component III] and EC 1.1.1.269 [2-(S)-hydroxypropyl-CoM dehydrogenase; component IV]} that is involved in epoxyalkane carboxylation in Xanthobacter sp. strain Py2.

Orthologs
* 2-(S)-hydroxypropyl-CoM dehydrogenase (xecE, K26079)

History
* EC 1.1.1.269 created 2001

References
* Allen JR et al. A role for coenzyme M (2-mercaptoethanesulfonic acid) in a bacterial pathway of aliphatic epoxide carboxylation. Proc Natl Acad Sci U S A 96:8432-7 (1999) PMID:10411892
